# sulfhydrogenase subunit beta (sulfur reductase)
KEGG ortholog K17996
Symbol: hydB
EC: 1.12.98.4

Reactions catalysed
Hydrogen + Polysulfide(n) <=> Hydrogen sulfide + Polysulfide(n-1) (R10390)

Pathways
Sulfur metabolism (map00920)
Microbial metabolism in diverse environments (map01120)

Functional classification
Enzymes > 1. Oxidoreductases > 1.12  Acting on hydrogen as donor > 1.12.98  With other, known, physiological acceptors > 1.12.98.4  sulfhydrogenase

References
Ma K et al. Hydrogenase of the hyperthermophile Pyrococcus furiosus is an elemental sulfur reductase or sulfhydrogenase: evidence for a sulfur-reducing hydrogenase ancestor. Proc Natl Acad Sci U S A 90:5341-4 (1993) PMID:8389482
Ma K et al. Characterization of hydrogenase II from the hyperthermophilic archaeon Pyrococcus furiosus and assessment of its role in sulfur reduction. J Bacteriol 182:1864-71 (2000) doi:10.1128/JB.182.7.1864-1871.2000
